MNXR165757: phenylacetyl-CoA dehydrogenase

Reaction: 2 a ubiquinone (MNXM1088977) + phenylacetyl-CoA (MNXM1104563) + H2O (WATER) = 2 a ubiquinol (MNXM1088978) + phenylglyoxylyl-CoA (MNXM2272)
Not balanced or not checked.
Compounds:
- a ubiquinone (MNXM1088977; rheaP:9565)
- phenylacetyl-CoA (MNXM1104563; chebi:57390), C29H38N7O17P3S, charge -4, SMILES CC(C)(COP(=O)([O-])OP(=O)([O-])OC[C@H]1O[C@@H](N2C=NC3=C2N=CN=C3N)[C@H](O)[C@@H]1OP(=O)([O-])[O-])[C@@H](O)C(=O)NCCC(=O)NCCSC(=O)CC1=CC=CC=C1
- H2O (WATER; mnx:WATER), H2O, charge 0, SMILES [H]O[H]
- a ubiquinol (MNXM1088978; rheaP:9566)
- phenylglyoxylyl-CoA (MNXM2272; chebi:58811), C29H36N7O18P3S, charge -4, SMILES CC(C)(COP(=O)([O-])OP(=O)([O-])OC[C@H]1O[C@@H](N2C=NC3=C2N=CN=C3N)[C@H](O)[C@@H]1OP(=O)([O-])[O-])[C@@H](O)C(=O)NCCC(=O)NCCSC(=O)C(=O)C1=CC=CC=C1
EC numbers: 1.17.5.1 (phenylacetyl-CoA dehydrogenase)

The same reaction in each source database:
- Rhea 15705: phenylacetyl-CoA + 2 a ubiquinone + H2O = phenylglyoxylyl-CoA + 2 a ubiquinol
